Enzyme: ginsenosidase type IV
EC 3.2.1.194
Class: Hydrolases > Glycosylases > Glycosidases, i.e. enzymes that hydrolyse O- and S-glycosyl compounds
Systematic name: protopanaxatriol-type ginsenoside 6-beta-D-glucohydrolase

Reaction:
* a protopanaxatriol-type ginsenoside with two glycosyl residues at position 6 + 2 H2O = a protopanaxatriol-type ginsenoside with no glycosidic modification at position 6 + D-glucopyranose + a monosaccharide (overall reaction)
* (1a) a protopanaxatriol-type ginsenoside with two glycosyl residues at position 6 + H2O = a protopanaxatriol-type ginsenoside with a single glucosyl at position 6 + a monosaccharide
* (1b) a protopanaxatriol-type ginsenoside with a single glucosyl at position 6 + H2O = a protopanaxatriol-type ginsenoside with no glycosidic modification at position 6 + D-glucopyranose

Substrates:
* protopanaxatriol-type ginsenoside with two glycosyl residues at position 6; H2O; protopanaxatriol-type ginsenoside with a single glucosyl at position 6

Products:
* protopanaxatriol-type ginsenoside with no glycosidic modification at position 6; D-glucopyranose; monosaccharide; protopanaxatriol-type ginsenoside with a single glucosyl at position 6

Comment:
* Ginsenosidase type IV catalyses the sequential hydrolysis of the 6-O-beta-D-(1->2)-glycosidic bond or the 6-O-alpha-D-(1->2)-glycosidic bond in protopanaxatriol-type ginsenosides with a disacchride attached to the C6 position, followed by the hydrolysis of the remaining 6-O-beta-D-glycosidic bond (e.g. ginsenoside Re -> ginsenoside Rg1 -> ginsenoside F1).

History:
* EC 3.2.1.194 created 2014

References:
* Wang DM et al. A novel ginsenosidase from an Aspergillus strain hydrolyzing 6-O-multi-glycosides of protopanaxatriol-type ginsenosides, named ginsenosidase type IV. J Microbiol Biotechnol 21:1057-63 (2011) PMID:22031031
* Wang D Yu H et al. Enzyme kinetics of ginsenosidase type IV hydrolyzing 6-O-multi-glycosides of protopanaxatriol type ginsenosides. Process Biochem 47:133-138 (2012)
